ZNF747: pathway-derived functional interactions
Reactome functional interaction network. Organism: Homo sapiens.

ZNF747 is acted on by [expression control] YY1.